Lycopene biosynthesis: steps and enzymes across species

Class: Carotenoid biosynthesis. Curated in 22 organisms.

Members:
- 15-cis-phytoene desaturase, chloroplastic/chromoplastic (EC 1.3.5.5), 9 proteins: 2 a plastoquinone + 15-cis-phytoene = 9,9',15-tri-cis-zeta-carotene + 2 a plastoquinol; a plastoquinone + 15-cis-phytoene = 15,9'-di-cis-phytofluene + a plastoquinol; 15,9'-di-cis-phytofluene + a plastoquinone = 9,9',15-tri-cis-zeta-carotene + a plastoquinol
- Zeta-carotene desaturase, chloroplastic/chromoplastic (EC 1.3.5.6), 7 proteins: 9,9'-di-cis-zeta-carotene + 2 a quinone = 7,7',9,9'-tetra-cis-lycopene + 2 a quinol
- Phytoene dehydrogenase (EC 1.3.99.-), 3 proteins
- Prolycopene isomerase, chloroplastic (EC 5.2.1.13), 3 proteins: 7,7',9,9'-tetra-cis-lycopene = all-trans-lycopene
- Phytoene desaturase (EC 1.3.99.30), 2 proteins: 15-cis-phytoene + 5 A = all-trans-3,4-didehydrolycopene + 5 AH2
- Phytoene desaturase (lycopene-forming) (EC 1.3.99.31), 2 proteins: 15-cis-phytoene + 4 A = all-trans-lycopene + 4 AH2
- Zeta-carotene desaturase (EC 1.3.5.6), 2 proteins: 9,9'-di-cis-zeta-carotene + 2 a quinone = 7,7',9,9'-tetra-cis-lycopene + 2 a quinol
- zeta-carotene-forming phytoene desaturase (EC 1.3.99.29), 1 protein: 15-cis-phytoene + 2 A = all-trans-zeta-carotene + 2 AH2
- All-trans-zeta-carotene desaturase (EC 1.3.99.26), 1 protein: all-trans-zeta-carotene + 2 A = all-trans-lycopene + 2 AH2
- Phytoene desaturase (EC 1.3.99.-), 1 protein: 15-cis-phytoene + A = all-trans-phytofluene + AH2; all-trans-phytofluene + A = all-trans-zeta-carotene + AH2; all-trans-zeta-carotene + A = all-trans-neurosporene + AH2; all-trans-neurosporene + A = all-trans-lycopene + AH2; all-trans-lycopene + A = all-trans-3,4-didehydrolycopene + AH2
- Prolycopene isomerase 1, chloroplastic (EC 5.2.1.13), 1 protein: 7,7',9,9'-tetra-cis-lycopene = all-trans-lycopene
- Prolycopene isomerase 2, chloroplastic (EC 5.2.1.13), 1 protein: 7,7',9,9'-tetra-cis-lycopene = all-trans-lycopene
- 15-cis-phytoene desaturase (EC 1.3.5.5), 1 protein: 2 a plastoquinone + 15-cis-phytoene = 9,9',15-tri-cis-zeta-carotene + 2 a plastoquinol; a plastoquinone + 15-cis-phytoene = 15,9'-di-cis-phytofluene + a plastoquinol; 15,9'-di-cis-phytofluene + a plastoquinone = 9,9',15-tri-cis-zeta-carotene + a plastoquinol
- Probable zeta-carotene desaturase (EC 1.3.5.6), 1 protein: 9,9'-di-cis-zeta-carotene + 2 a quinone = 7,7',9,9'-tetra-cis-lycopene + 2 a quinol
